Receptor: CCBP2
Organism: Homo sapiens

Ligands in cell-cell communication lists:
1. CCL11 (Eotaxin): listed by Pavlicev 2017, Qiao 2014
2. CCL13 (C-C motif chemokine 13): listed by Pavlicev 2017, Qiao 2014
3. CCL14 (C-C motif chemokine 14): listed by Pavlicev 2017, Qiao 2014
4. CCL4 (C-C motif chemokine 4): listed by Pavlicev 2017, Qiao 2014
5. CCL5 (C-C motif chemokine 5): listed by Pavlicev 2017, Qiao 2014
6. CCL7 (C-C motif chemokine 7): listed by Pavlicev 2017, Qiao 2014
7. CCL8 (C-C motif chemokine 8): listed by Pavlicev 2017, Qiao 2014
8. CCL19 (C-C motif chemokine 19): listed by Qiao 2014
9. CCL2 (C-C motif chemokine 2): listed by Qiao 2014
10. CCL21 (C-C motif chemokine 21): listed by Qiao 2014
11. CCL25 (C-C motif chemokine 25): listed by Qiao 2014
12. CCL27 (C-C motif chemokine 27): listed by Qiao 2014
13. CCL28 (C-C motif chemokine 28): listed by Qiao 2014
14. CCL3 (C-C motif chemokine 3): listed by Qiao 2014
15. CCL3L1 (C-C motif chemokine 3-like 1): listed by Qiao 2014
16. CCL3L3: listed by Qiao 2014
17. SCYA2: listed by Pavlicev 2017